CYP2E1 Activation
Key event 1508, AOP-Wiki

Level of organisation: Molecular
Organ: prefrontal cortex
Downstream events: Increase, Oxidative Stress

Part of:
- CYP2E1 activation and formation of protein adducts leading to neurodegeneration (AOP 260, as molecular initiating event)

How it works:
CYP2E1 is an enzyme which is part of the cytochrome P450 family. It participates in the metabolism of endogenous, small and hydrophobic compounds using an oxidation reaction. CYP2E1 requires phospholipids, NADPH, and NADPH-cytochrome P450 reductase as a cofactor for catalytic activity in vitro. The level of CYP2E1 in the brain of a rat is significantly low, only 25% of what is found in rat liver cells. Inside a brain cell of a rat the highest level of CYP2E1 is found in the mitochondria and the endoplasmic reticulum. In human brain samples expression of CYP2E1 was found in the amygdala and prefrontal cortex. CYP2E1 is also known to activate toxic related compounds (see stressors). Another important consideration is that CYP2E1 is part of the microsomal ethanol oxidizing system. When CYP2E1 is stimulated at constant rate the concentration of the enzyme in the cell will rise. (Garciá-Suástegui, W. A. et al., 2017; Howard, L. A. et al.,​ 2003; Neafsey, P. et al., 2009; Toselli, F. et al, 2015; Zimatkin, S. M. et al, 2006)

How it is measured or detected:
Visualization of CYP2E1 can be done with immunofluorescence in cultured neuron cells. With the use of this technique, an increase or decrease of CYP2E1 can be measured. A rabbit polyclonal antibody for CYP2E1 is used in combination with a FITC-conjugated anti-rabbit antibody. With the FITC tag the CYP2E1 proteins can be made visible using fluorescence. Measurements are done with a confocal laser-scanning microscope. Another way of visualization can be done with the western blot analysis. (Garciá-Suástegui, W. A. et al., 2017; Valencia-Olvera, A. C. et al., 2014)

References:
Garciá-Suástegui, W. A. et al. The Role of CYP2E1 in the Drug Metabolism or Bioactivation in the Brain. Oxidative Medicine and Cellular Longevity 2017, (2017)
Howard, L. A., Miksys, S., Hoffmann, E., Mash, D. & Tyndale, R. F. Brain CYP2E1 is induced by nicotine and ethanol in rat and is higher in smokers and alcoholics. Br. J. Pharmacol. 138, 1376–1386 (2003).
Neafsey, P. et al. Genetic polymorphism in CYP2E1: Population distribution of CYP2E1 activity. Journal of Toxicology and Environmental Health - Part B: Critical Reviews 12, 362–388 (2009)
Toselli, F. et al. Expression of CYP2E1 and CYP2U1 proteins in amygdala and prefrontal cortex: Influence of alcoholism and smoking. Alcohol. Clin. Exp. Res. 39, 790–797 (2015)
Valencia-Olvera, A. C., Morán, J., Camacho-Carranza, R., Prospéro-García, O. & Espinosa-Aguirre, J. J. CYP2E1 induction leads to oxidative stress and cytotoxicity in glutathione-depleted cerebellar granule neurons. Toxicol. Vitr. 28, 1206–1214 (2014)
Zimatkin, S. M., Pronko, S. P., Vasiliou, V., Gonzalez, F. J. & Deitrich, R. A. Enzymatic mechanisms of ethanol oxidation in the brain. Alcohol. Clin. Exp. Res. 30, 1500–1505 (2006)